chaperonin-containing T-complex
Organism: Saccharomyces cerevisiae S288C
Source: CYC2008 curated catalogue

Subunits:
CCT2
CCT3
CCT4
CCT5
CCT6
CCT7
CCT8
TCP1

Method: Co-purification
References: PMID 7908441